# GFAP
Type: protein
Organism: Homo sapiens
Identifier: P14136
Protein name: Glial fibrillary acidic protein

Curated causal relations that act on it:
AURKB (Aurora kinase B) down-regulates the activity of GFAP by phosphorylation at Ser38 (LGPGTRLsLARMPPP), Thr7 (tSAARRSY), Ser13 (ITSAARRsYVSSGEM).
  Evidence (PMID 12686604; in vitro): We report here that aurora-b phosphorylates gfap and desmin in vitro, and this phosphorylation leads to a reduction in filament forming ability. The sites phosphorylated by aurora-b;thr-7/ser-13/ser-38 of gfap, and thr-16 of desmin are common with those related to rho-associated kinase (rho-kinase), which has been reported to phosphorylate gfap and desmin at cleavage furrow during cytokinesis. We identified ser-59 of desmin to be a specific site phosphorylated by aurora-b in vitro.

CAMK2A (Calcium/calmodulin-dependent protein kinase type II subunit alpha) down-regulates the activity of GFAP by phosphorylation at Ser38 (LGPGTRLsLARMPPP), Ser13 (ITSAARRsYVSSGEM), Ser17 (ARRSYVSsGEMMVGG), Ser393 (NLQIRETsLDTKSVS).
  Evidence (PMID 7822264; in vitro): On the other hand, GFAP was phosphorylated to approximately 1.9 mol of phosphate/mol of GFAP by Ca(2+)-CaM-dependent protein kinase II, and this phosphorylation did induce disassembly of the filament. Sequential analysis of the purified phosphopeptides revealed that only Ser8 on GFAP was phosphorylated by cdc2 kinase, whereas Ser13, Ser17, Ser34, and Ser389 on GFAP were phosphorylated by Ca(2+)-CaM-dependent protein kinase II.

PRKACA (cAMP-dependent protein kinase catalytic subunit alpha) down-regulates the activity of GFAP by phosphorylation at Thr7 (tSAARRSY), Ser38 (LGPGTRLsLARMPPP), Ser13 (ITSAARRsYVSSGEM).
  Evidence (PMID 2155236; in vitro): GFAP can serve as a substrate for phosphorylation by CAMP-dependent protein kinase. CAMP-dependent protein kinase or protein kinase C phosphorylated Ser-8, Ser-13, and Ser-34.each phosphorylation was shown to induce disassembly of the glial filaments.

PRKCA (Protein kinase C alpha type) down-regulates the activity of GFAP by phosphorylation at Ser13 (ITSAARRsYVSSGEM), Ser38 (LGPGTRLsLARMPPP).
  Evidence (PMID 2155236; in vitro): Glial fibrillary acidic protein (GFAP), the intermediate filament component of astroglial cells, can serve as an excellent substrate for both cAMP-dependent protein kinase and protein kinase C, in vitro. GFAP phosphorylated by each protein kinase does not polymerize, and the filaments that do polymerize tend to depolymerize after phosphorylation. Dephosphorylation of phospho-GFAP by phosphatase led to a recovery of the polymerization competence of GFAP. Most of the phosphorylation sites for cAMP-dependent protein kinase and protein kinase C on GFAP are the same, Ser-8, Ser-13, and Ser-34. cAMP-dependent protein kinase has one additional phosphorylation site, Thr-7.

ROCK1 (Rho-associated protein kinase 1) down-regulates the activity of GFAP by phosphorylation at Ser38 (LGPGTRLsLARMPPP), Ser13 (ITSAARRsYVSSGEM), Thr7 (tSAARRSY).
  Evidence (PMID 12686604; in vitro): We report here that aurora-b phosphorylates gfap and desmin in vitro, and this phosphorylation leads to a reduction in filament forming ability. The sites phosphorylated by aurora-b;thr-7/ser-13/ser-38 of gfap, and thr-16 of desmin are common with those related to rho-associated kinase (rho-kinase), which has been reported to phosphorylate gfap and desmin at cleavage furrow during cytokinesis. We identified ser-59 of desmin to be a specific site phosphorylated by aurora-b in vitro.